# hemA-prfA-prmC

Organism: Escherichia coli K-12 MG1655
Source: RegulonDB 14.5
Location: 1263714-1266927, forward strand
Promoter sequences: the transcription start is the capital letter

Genes in order:
1. hemA (b1210): glutamyl-tRNA reductase
2. prfA (b1211): peptide chain release factor RF1
3. prmC (b1212): protein-(glutamine-N5) methyltransferase

Transcription units:
- hemA, prfA, prmC, from promoter hemAp1 (sigma70), start -38 from hemA, sequence attactccaaaagggggcgctctcttttattgatcttacgcatcctgtatgatgcaagcaGactaaccctatcaacgttgg; activated by IHF, ArcA-phosphorylated; repressed by FNR. Strong evidence, PMID 15308332, 2548996, 31964733.
- hemA, from promoter hemAp2, start -131 from hemA, sequence acgttgcagttataacccttaatgctagcgttaccgtccgctatcgtctatgttcaagttGtcttaattgccagaatctaa. Strong evidence, PMID 2548996.
